ftsAZ
Bacillus subtilis 168, DBTBS 4.1

Genes; Synonyms; Direction; Genome position; function, COG ID and conserved groups, where given
ftsA; spoIIN; +; 1596474..1597796; COG0849D; ftsA-BAC-1 ftsA-BAC-2 ftsA-STA ftsA-STR
ftsZ; ts-1; +; 1597832..1598980; COG0206D; ftsZ-BAC ftsZ-CLO ftsZ-STA ftsZ-STR
Operon evidence: Northern blotting (2.5 kb transcript)
Reference: Gholamhoseinian A, et al. (1992), Gonzy-Treboul G, et al. (1992), Wu XC, et al. (1990)
Comments:
Binding factor
Regulation; Location; Absolute position; Binding seq.(cis-element); Experimental evidence
AbrB; Negative; -1:+18; 1596335..1596353; AATAAACATAAAATGTGAA
Strauch MA, et al. (1995): FT
AbrB; Negative; +34:+57; 1596369..1596392; TTCTGTTGTTATTTTTTGTTACAC
Strauch MA, et al. (1995): FT
SigA; Promoter; -47:+18; 1596400..1596464; AAGCCACATTCATTGTATTGTTGTTCCGCAAATAATAGAATAGAAATGATCGAAATGTGAGGAGG
Gonzy-Treboul G, et al. (1992): PE RG Fukuchi K, et al. (2000): DP RG
SigA; Promoter; -48:+18; 1596140..1596205; CAATAAGTTTAGCTTTTCTGGGAGTCCATCTTGGTGTAGACTTGTATTTAGCAGGTATATTCGCAT
Gonzy-Treboul G, et al. (1992): PE RG Fukuchi K, et al. (2000): DP RG
SigH; Promoter; -42:+8; 1596294..1596343; GATATAAAAGAGGATATACATAGGATATAACGAATATTTTCAATAAACAT
Gonzy-Treboul G, et al. (1992): PE RG Gholamhoseinian A, et al. (1992): PE S1 RG Fukuchi K, et al. (2000): DP RG
YycF; Positive; -70:-38; 1596377..1596409; TTATTTTTTGTTACACACTTGTAAAGCCACATT
Howell A, et al. (2003): GS FT Fukuchi K, et al. (2000): RG DP GS SDS-PAGE
Terminator sequence; Absolute position; Position from stop codon; Free energy [kcal/mol]
Downstream of
CTAATGTAAAGGACAAAATCGTTTTCGATTTTGTCCTTTTTTGTTTTTCTCT >>>>>>>>>>> <<<<<<<<<<<
ftsZ
